Automatic matches of the figure's words to Homo sapiens gene names (unchecked): SIRT1, SIRT7, SIRT6, CGAS, SIRT3, LRRC17, PINK1, MTOR, INS, IGF1, IGF1R, CAT

Caption: The interaction between nutrient-sensing pathways and mitochondrial oxidative stress and chronic inflammation. The interplay among IIS, AMPK, mTOR, and Sirt involves regulating the Nrf2 and NF-κB signaling pathways and mitochondrial function through cascading interactions. Dysfunction in the mitochondria releases mtDNA, triggering inflammatory responses through the cGAS-STING signaling pathway. The release of inflammatory markers and mitochondrial dysfunction further induce oxidative stress, thereby exacerbating chronic inflammation and mitochondrial damage. By modulating key components in the described signaling pathways, stimuli can facilitate the rejuvenation of senescent BM-MSCs
Paper: Rejuvenation of Bone Marrow Mesenchymal Stem Cells: Mechanisms and Their Application in Senile Osteoporosis Treatment. Rui-Chuan Tian, et al. Biomolecules. 2025 Feb;15(2). PMC11853522, F3
Pathway figure: Interaction between nutrient-sensing pathways and mitochondrial oxidative stress and chronic inflammation
